SynGO synapse annotation of arl-8
Organism: Caenorhabditis elegans
Type: Gene Ontology causal activity model
Rationale: Arl8 mutants show a dramatic decrease in transport of synaptic vesicle precursor transport vesicles (SVPs) into axons (retention in proximal axon stretch) as compared to wild type when SVP trafficking was monitored using GFP-Rab3 as a surrogate marker in intact C elegans.. Experimental description: Material and Methods "Images of fluorescently tagged fusion proteins were captured in live C. elegans"

Annotated activities:
1. activity of arl-8 [PMID 20547129]
   part of: regulation of anterograde synaptic vesicle transport [PMID 20547129]

Gene products: arl-8